Relations of Homo sapiens RLN2 in Comparative Toxicogenomics Database, through Pathway Commons
Gene-to-gene relations here were derived automatically, often by joining two papers through a shared chemical. They need not mean that one gene acts on the other.

RLN2 has its expression controlled by EGF [PMID 24758408]; ESR2 [PMID 14699072]; NOG [PMID 27188386].
RLN2 is affected by 17beta-estradiol [PMID 14699072, 19416221, 24758408]; 2,3,7,8-tetrachlorodibenzodioxine [PMID 19416221]; aflatoxin B1 [PMID 22100608]; benzo[a]pyrene [PMID 27901495]; butanal [PMID 26079696]; calcitriol [PMID 21592394]; carbamazepine [PMID 25979313]; cisplatin [PMID 27392435]; cyclosporin A [PMID 22147139]; decabromodiphenyl ether [PMID 24834073]; dimethyl sulfoxide [PMID 24834073]; dorsomorphin [PMID 27188386]; entinostat [PMID 27188386]; fulvestrant [PMID 19416221]; methylmercury chloride [PMID 28001369]; methylmercury compound [PMID 22129749]; propanal [PMID 26079696]; silicon dioxide [PMID 25895662]; testosterone [PMID 21592394]; thimerosal [PMID 27188386]; trichostatin A [PMID 24935251, 26272509, 27188386]; valproic acid [PMID 25979313, 27188386]; vorinostat [PMID 27188386].